# Annuloline
KEGG compound C10570

[Properties]
Formula: C20H19NO4
Exact mass: 337.1314
Mol weight: 337.37

[Classification]
Phytochemical compounds > Alkaloids > Others > Others

[Cross-references]
CAS: 3988-51-0
PubChem: 12753
ChEBI: 2745
KNApSAcK: C00002315
J-GLOBAL: J14.426F
